# LldR regulon

Organism: Laribacter hongkongensis HLHK9
Source: RegPrecise 3
Regulator type: Transcription factor
Regulation mode: repressor
Size: 6 genes in 2 operons
Method: comparative genomics reconstruction; positions are relative to the first gene's start codon

Regulated operons:
- lldE-lldG-lldF-dld-dld. Site: AATTGGCCTGACCAATT at -36 (score 6.2). Genes: lldE (LHK_02843): L-lactate dehydrogenase, Fe-S oxidoreductase subunit LldE; lldG (LHK_02844): L-lactate dehydrogenase, subunit LldG; lldF (LHK_02845): L-lactate dehydrogenase, Iron-sulfur cluster-binding subunit LldF; dld (LHK_02846): D-lactate dehydrogenase; dld (LHK_02847): D-lactate dehydrogenase.
- lldR. Site: AATTGGTCAGGCCAATT at -229 (score 5.7). Genes: lldR (LHK_02842): Lactate-responsive regulator LldR, GntR family.

Biological process: Lactate utilization
Effector: L-lactate
Regulator family: GntR/Others
Regulator locus tag: LHK_02842
Regulog: LldR - Various betaproteobacteria
